Text mining of the figure suggests these Homo sapiens genes: OSBP, EIF2A, ATF4, CH25H

Caption: Mechanisms of oxysterol action in viral infections. Oxysterols have broad antiviral activities across both non-enveloped viruses (left) and enveloped viruses (right). Among non-enveloped viruses, (a) 25-OHC inhibits the absorption of Seneca valley virus in BHK-21 cells without affecting the other stages of the viral replication cycle. (b) 25-OHC regulates endosomal dynamics in reovirus infection by reducing the co-localization of viral particles with Rab7 in HeLa cells. (c) In poliovirus pseudovirus-infected HEK293 cells, 25-OHC reduces viral replication by interacting with OSBP to reduce PI4P accumulation on poliovirus-induced membranes. (d) In rotavirus-infected MA104 cells, 25-OHC and 27-OHC interact with OSBP to prevent its subsequent interaction with VAP-A. This results in reduced cholesterol recycling between the ER and late endosomes, thereby sequestering viral particles within late endosomes and preventing cytosolic entry and replication. Among enveloped viruses, (e) the oxysterols 25-OHC, 27-OHC, 22(S)-OHC, 20α-OHC, and 7β-OHC prevent viral entry across a broad range of viruses, some through mechanisms have not yet been elucidated. 25-OHC has been shown to co-localize within the plasma membrane, affecting membrane properties and preventing viral entry. (f) In HSV-1-infected, cells, 25-OHC and 27-OHC regulate the inflammatory response by inducing NF-κB activation, promoting the upregulation of inflammatory genes involved in antiviral control. (g) In MCMV-infected BMDMs, 25-OHC activates the integrated stress response pathway for its antiviral functions. (h) In SARS-CoV-2-infected HEK293-hACE2 and VeroE6 cells, 27-OHC and 25-OHC induce cholesterol remodeling on the plasma membrane, preventing viral entry. (i) Additionally, 25-OHC is also able to localize within late endosomes, where it inhibits cholesterol export, preventing SARS-CoV-2-mediated membrane fusion for cytosolic entry. (j) In SARS-CoV-2 and HCV infections, oxy210 displayed antiviral activities by limiting the viral-induced DMV-dependent replication. (k) 25-OHC affects glycoprotein glycosylation and the production of infectious virions in LASV-infected huh-7 cells. (l) In ZIKV-infected cells, 7-KC prevents viral budding from host cells, decreasing the viral progeny production.
Paper: Oxysterols in the Immune Response to Bacterial and Viral Infections. Cheng Xiang Foo, et al. Cells. 2022 Jan;11(2):201. PMC8773517, F3
Pathway figure: Oxysterols in the Immune Response to Bacterial and Viral Infections
